Curated chemical-gene interactions, Comparative Toxicogenomics Database
Organism: Homo sapiens

Interactions in context:
- CYP3A4 protein affects the metabolism of the compound (PMID 16042670)
- Erythromycin inhibits the reaction [CYP3A4 protein affects the metabolism of the compound] (PMID 16042670)

Compound: brotizolam (MeSH C020960)
